Organism: Equus caballus (Horse)

Member: Steroid 17-alpha-hydroxylase/17,20 lyase, gene CYP17A1, UniProt Q95328, EC 1.14.14.19, 1.14.14.32
  a C21-steroid + reduced [NADPH--hemoprotein reductase] + O2 => a 17alpha-hydroxy-C21-steroid + oxidized [NADPH--hemoprotein reductase] + H2O + H(+) [RHEA:65760]
  progesterone + reduced [NADPH--hemoprotein reductase] + O2 => 17alpha-hydroxyprogesterone + oxidized [NADPH--hemoprotein reductase] + H2O + H(+) [RHEA:46308]
  pregnenolone + reduced [NADPH--hemoprotein reductase] + O2 => 17alpha-hydroxypregnenolone + oxidized [NADPH--hemoprotein reductase] + H2O + H(+) [RHEA:50236]
  17alpha-hydroxyprogesterone + reduced [NADPH--hemoprotein reductase] + O2 => androst-4-ene-3,17-dione + acetate + oxidized [NADPH--hemoprotein reductase] + H2O + 2 H(+) [RHEA:14753]
  17alpha-hydroxyprogesterone + reduced [NADPH--hemoprotein reductase] + O2 => 16alpha,17alpha-dihydroxyprogesterone + oxidized [NADPH--hemoprotein reductase] + H2O + H(+) [RHEA:53216]
  16alpha,17alpha-dihydroxyprogesterone + reduced [NADPH--hemoprotein reductase] + O2 => 6beta,16alpha,17alpha-trihydroxyprogesterone + oxidized [NADPH--hemoprotein reductase] + H2O + H(+) [RHEA:53220]
  17alpha-hydroxypregnenolone + reduced [NADPH--hemoprotein reductase] + O2 => 3beta-hydroxyandrost-5-en-17-one + acetate + oxidized [NADPH--hemoprotein reductase] + H2O + 2 H(+) [RHEA:50244]
  16alpha,17alpha-dihydroxypregnenolone + reduced [NADPH--hemoprotein reductase] + O2 => 3beta,16alpha-dihydroxy-androst-5-en-17-one + acetate + oxidized [NADPH--hemoprotein reductase] + H2O + 2 H(+) [RHEA:53224]
  3beta-hydroxyandrost-5-en-17-one + reduced [NADPH--hemoprotein reductase] + O2 => 3beta,16alpha-dihydroxy-androst-5-en-17-one + oxidized [NADPH--hemoprotein reductase] + H2O + H(+) [RHEA:47220]
  androst-4-ene-3,17-dione + reduced [NADPH--hemoprotein reductase] + O2 => 16alpha-hydroxyandrost-4-ene-3,17-dione + oxidized [NADPH--hemoprotein reductase] + H2O + H(+) [RHEA:53228]
  Cofactors: heme
  Regulation: Regulated predominantly by intracellular cAMP levels. The 17,20-lyase activity is stimulated by cytochrome b5, which acts as an allosteric effector increasing the Vmax of the lyase activity.
  Location: Endoplasmic reticulum membrane. Microsome membrane
  Evidence for the pathway: by similarity

Pathway: glucocorticoid biosynthesis (steroid biosynthesis) in Equus caballus (Horse).
